MNXR179996: acetyl-CoA C-acyltransferase, putative or cetyl-CoA C-acyltransferase

Reaction: 3alpha,7alpha-dihydroxy-24-oxo-5beta-cholestanoyl CoA (MNXM1104147) + CoA (MNXM727276) = propanoyl-CoA (MNXM1364266) + C05461 (MNXM496883)
Not balanced or not checked.
Compounds:
- 3alpha,7alpha-dihydroxy-24-oxo-5beta-cholestanoyl CoA (MNXM1104147; metacycM:CPD-10591), C48H74N7O20P3S, charge -4, SMILES C[C@H](C(=O)CC[C@@H](C)[C@H]1CC[C@H]2[C@@H]3[C@H](O)C[C@@H]4C[C@H](O)CC[C@]4(C)[C@H]3CC[C@]12C)C(=O)SCCNC(=O)CCNC(=O)[C@H](O)C(C)(C)COP(=O)([O-])OP(=O)([O-])OC[C@H]1O[C@@H](N2C=NC3=C2N=CN=C3N)[C@H](O)[C@@H]1OP(=O)([O-])[O-]
- CoA (MNXM727276; chebi:57287), C21H32N7O16P3S, charge -4, SMILES CC(C)(COP(=O)([O-])OP(=O)([O-])OC[C@H]1O[C@@H](N2C=NC3=C2N=CN=C3N)[C@H](O)[C@@H]1OP(=O)([O-])[O-])[C@@H](O)C(=O)NCCC(=O)NCCS
- propanoyl-CoA (MNXM1364266; chebi:57392), C24H36N7O17P3S, charge -4, SMILES CCC(=O)SCCNC(=O)CCNC(=O)[C@H](O)C(C)(C)COP(=O)([O-])OP(=O)([O-])OC[C@H]1O[C@@H](N2C=NC3=C2N=CN=C3N)[C@H](O)[C@@H]1OP(=O)([O-])[O-]
- C05461 (MNXM496883; seedM:cpd29922)
EC numbers: 2.3.1.16 (acetyl-CoA C-acyltransferase)

The same reaction in each source database:
- ModelSEED rxn31685 (acetyl-CoA C-acyltransferase, putative or cetyl-CoA C-acyltransferase; R04811_c): CoA + 3alpha,7alpha-Dihydroxy-5beta-24-oxocholestanoyl-CoA = Propionyl-CoA + C05461
